Pathway: CDP-diacylglycerol biosynthesis
Organism: Shigella boydii serotype 4 (strain Sb227)

Class: Phospholipid metabolism

Sub-pathway: CDP-diacylglycerol from sn-glycerol 3-phosphate
Step 1 of 3: Glycerol-3-phosphate acyltransferase, gene plsB (SBO_4076), UniProt Q31TU9, EC 2.3.1.15
  sn-glycerol 3-phosphate + an acyl-CoA = a 1-acyl-sn-glycero-3-phosphate + CoA [RHEA:15325]
  Location: Cell inner membrane; Peripheral membrane protein; Cytoplasmic side
  Evidence for the pathway: by sequence model
